Organism: Dehalococcoides mccartyi (strain CBDB1)

Sub-pathway: L-glutamate 5-semialdehyde from L-glutamate
Step 1 of 2: Glutamate 5-kinase, gene proB (cbdbA1212), UniProt Q3ZYI5, EC 2.7.2.11
  L-glutamate + ATP = L-glutamyl 5-phosphate + ADP [RHEA:14877]
  Location: Cytoplasm
  Function: Catalyzes the transfer of a phosphate group to glutamate to form L-glutamate 5-phosphate.
  Evidence for the pathway: by sequence model
Step 2 of 2: Gamma-glutamyl phosphate reductase, gene proA (cbdbA1224), UniProt Q3ZYH9, EC 1.2.1.41
  L-glutamate 5-semialdehyde + phosphate + NADP(+) = L-glutamyl 5-phosphate + NADPH + H(+) [RHEA:19541]
  Location: Cytoplasm
  Function: Catalyzes the NADPH-dependent reduction of L-glutamate 5-phosphate into L-glutamate 5-semialdehyde and phosphate. The product spontaneously undergoes cyclization to form 1-pyrroline-5-carboxylate.
  Evidence for the pathway: by sequence model

Pathway: L-proline biosynthesis (amino-acid biosynthesis) in Dehalococcoides mccartyi (strain CBDB1).
